Sisapronil (USAN/INN)
KEGG drug D10412

Properties:
* Formula: C15H6Cl2F8N4
* Exact mass: 463.9842
* Mol weight: 465.12

Efficacy:
* Ectoparasiticide (veterinary)

Comment:
* Control of ectoparasites, particularly acari, on animals

Cross-references:
* CAS: 856225-89-3
* PubChem: 172232505
